Curated chemical-gene interactions, Comparative Toxicogenomics Database
Organism: Rattus norvegicus

The compound results in increased phosphorylation of protein:
- Fos, Jun, Mapk1, Mapk3, Mapk8, Mapk9 (PMID 17651887)

The compound results in increased expression of protein:
- Casp3, Faslg, Ngf, Ngfr (PMID 17651887)

The compound results in increased expression of mRNA:
- Ngf, Ngfr (PMID 17651887)
- Timp2 (PMID 19464279)

The compound results in decreased expression of protein:
- Fos, Jun (PMID 19464279)

The compound results in decreased expression of mRNA:
- Mmp14, Mmp2 (PMID 19464279)

The compound results in decreased activity of protein:
- Mmp2 (PMID 19464279)

Interactions in context:
- Masoprocol inhibits the reaction [the compound results in increased cleavage of and results in increased activity of CASP3 protein] (PMID 17651887)
- Masoprocol inhibits the reaction [the compound results in increased expression of CASP3 protein] (PMID 17651887)
- the compound results in increased cleavage of and results in increased activity of CASP3 protein (PMID 17651887)
- Masoprocol inhibits the reaction [the compound results in increased expression of FASLG protein] (PMID 17651887)
- 2-(2-amino-3-methoxyphenyl)-4H-1-benzopyran-4-one inhibits the reaction [the compound results in increased phosphorylation of MAPK1 protein] (PMID 17651887)
- the compound results in decreased phosphorylation of and results in decreased activity of MAPK1 protein (PMID 19464279)
- 2-(2-amino-3-methoxyphenyl)-4H-1-benzopyran-4-one inhibits the reaction [the compound results in increased phosphorylation of MAPK3 protein] (PMID 17651887)
- the compound results in decreased phosphorylation of and results in decreased activity of MAPK3 protein (PMID 19464279)
- pyrazolanthrone inhibits the reaction [the compound results in increased phosphorylation of MAPK8 protein] (PMID 17651887)
- pyrazolanthrone inhibits the reaction [the compound results in increased phosphorylation of MAPK9 protein] (PMID 17651887)
- 2-(2-amino-3-methoxyphenyl)-4H-1-benzopyran-4-one inhibits the reaction [the compound results in increased expression of NGF mRNA] (PMID 17651887)
- 2-(2-amino-3-methoxyphenyl)-4H-1-benzopyran-4-one inhibits the reaction [the compound results in increased expression of NGF protein] (PMID 17651887)
- Masoprocol inhibits the reaction [the compound results in increased expression of NGF mRNA] (PMID 17651887)
- Masoprocol inhibits the reaction [the compound results in increased expression of NGF protein] (PMID 17651887)
- pyrazolanthrone inhibits the reaction [the compound results in increased expression of NGF mRNA] (PMID 17651887)
- pyrazolanthrone inhibits the reaction [the compound results in increased expression of NGF protein] (PMID 17651887)
- pyrrolidine dithiocarbamic acid inhibits the reaction [the compound results in increased expression of NGF mRNA] (PMID 17651887)
- pyrrolidine dithiocarbamic acid inhibits the reaction [the compound results in increased expression of NGF protein] (PMID 17651887)
- SB 203580 inhibits the reaction [the compound results in increased expression of NGF mRNA] (PMID 17651887)
- SB 203580 inhibits the reaction [the compound results in increased expression of NGF protein] (PMID 17651887)
- 2-(2-amino-3-methoxyphenyl)-4H-1-benzopyran-4-one inhibits the reaction [the compound results in increased expression of NGFR mRNA] (PMID 17651887)
- 2-(2-amino-3-methoxyphenyl)-4H-1-benzopyran-4-one inhibits the reaction [the compound results in increased expression of NGFR protein] (PMID 17651887)
- Masoprocol inhibits the reaction [the compound results in increased expression of NGFR mRNA] (PMID 17651887)
- Masoprocol inhibits the reaction [the compound results in increased expression of NGFR protein] (PMID 17651887)
- pyrazolanthrone inhibits the reaction [the compound results in increased expression of NGFR mRNA] (PMID 17651887)
- pyrazolanthrone inhibits the reaction [the compound results in increased expression of NGFR protein] (PMID 17651887)
- pyrrolidine dithiocarbamic acid inhibits the reaction [the compound results in increased expression of NGFR mRNA] (PMID 17651887)
- pyrrolidine dithiocarbamic acid inhibits the reaction [the compound results in increased expression of NGFR protein] (PMID 17651887)
- SB 203580 inhibits the reaction [the compound results in increased expression of NGFR mRNA] (PMID 17651887)
- SB 203580 inhibits the reaction [the compound results in increased expression of NGFR protein] (PMID 17651887)

Compound: pentaacetyl geniposide (MeSH C074968)
